# References for The Unimolecular G-Quadruplex Ion Transporter (GQ-IT) Family (TC 2.B.41)

Chen, Y. and D. Yang. (2012). Sequence, stability, and structure of G-quadruplexes and their interactions with drugs. Curr Protoc Nucleic Acid Chem Chapter17: Unit17.5.
Kaucher, M.S., W.A. Harrell, Jr, and J.T. Davis. (2006). A unimolecular G-quadruplex that functions as a synthetic transmembrane Na+ transporter. J. Am. Chem. Soc. 128: 38-39.
Li, C., H. Chen, Q. Chen, H. Shi, X. Yang, K. Wang, and J. Liu. (2020). Lipophilic G-Quadruplex Isomers as Biomimetic Ion Channels for Conformation-Dependent Selective Transmembrane Transport. Anal Chem. [Epub: Ahead of Print]